Automatic matches of the figure's words to Homo sapiens gene names (unchecked): PGK1, GPD2, HIF1A

Caption: Metabolic interactions between tumor cells and GAMs. Tumor cells cause massive accumulation of lactate in the TME via the Warburg effect, and lactate further induces macrophages to express VEGF and Arg1 via the HIF1α signaling pathway, which promotes polarization of macrophages toward M2 phenotype. Adenosine produced by tumor cell metabolism can also promote M2-type polarization in macrophages. Macrophages release IL‐1β, which triggers phosphorylation of GPD2 at T10 via PKCδ, to promote glycolysis in glioma cells. Macrophages produce IL-6, which induces PDPK1-dependent PGK1 T243 phosphorylation to promote glycolysis in glioma cells. PDPK1, 3-phosphoinositide-dependent protein kinase 1; PGK1, phosphoglycerate kinase 1; PKCδ, protein kinase-delta; GPD2, glycerol‐3‐phosphate dehydrogenase; IL-1β, interleukin-1β; IL-6, interleukin-6; HIF1α, hypoxia inducible factor 1 alpha; MCT1-4, monocarboxylate transporter1-4; VEGF, vascular endothelial growth factor; Arg1, arginase 1
Paper: Microglia and macrophage metabolism: a regulator of cerebral gliomas. Yue Deng, et al. Cell Biosci. 2024;14(NA). PMC11022384, F4
Pathway figure: Metabolic interactions between tumor cells and GAMs
